Reaction: H(+) + 2,5-dihydroxybenzaldehyde + NADPH = gentisyl alcohol + NADP(+)
Mass and charge balanced.
Compounds:
- H(+) (MNXM1; mnx:PROTON), H, charge 1, SMILES [H+]
- 2,5-dihydroxybenzaldehyde (MNXM4270; chebi:28508), C7H6O3, charge 0, SMILES O=CC1=CC(O)=CC=C1O
- NADPH (MNXM738702; chebi:57783), C21H26N7O17P3, charge -4, SMILES NC(=O)C1=CN([C@@H]2O[C@H](COP(=O)([O-])OP(=O)([O-])OC[C@H]3O[C@@H](N4C=NC5=C4N=CN=C5N)[C@H](OP(=O)([O-])[O-])[C@@H]3O)[C@@H](O)[C@H]2O)C=CC1
- gentisyl alcohol (MNXM54897; chebi:5325), C7H8O3, charge 0, SMILES OCC1=C(O)C=CC(O)=C1
- NADP(+) (MNXM5; chebi:58349), C21H25N7O17P3, charge -3, SMILES NC(=O)C1=CC=C[N+]([C@@H]2O[C@H](COP(=O)([O-])OP(=O)([O-])OC[C@H]3O[C@@H](N4C=NC5=C4N=CN=C5N)[C@H](OP(=O)([O-])[O-])[C@@H]3O)[C@@H](O)[C@H]2O)=C1

The same reaction in each source database:
- MetaCyc: gentisyl alcohol + NADP+ => gentisaldehyde + NADPH + H+
- ModelSEED: NADP + Gentisyl alcohol = NADPH + H+ + Gentisate aldehyde

Names: gentisyl alcohol dehydrogenase
EC numbers: 1.1.1
Source identifiers: MetaCyc RXN-15475, ModelSEED rxn43819
MetaNetX MNXR119391
